MNXR149806: taurochenodeoxycholate 6alpha-hydroxylase

Reaction: hyodeoxycholate + an oxidized flavin + H2O = a reduced flavin + O2 + lithocholate
Not balanced or not checked.
Compounds:
- hyodeoxycholate (MNXM1108052; chebi:58875), C24H39O4, charge -1, SMILES C[C@H](CCC(=O)[O-])[C@H]1CC[C@H]2[C@@H]3C[C@H](O)[C@@H]4C[C@H](O)CC[C@]4(C)[C@H]3CC[C@]12C
- an oxidized flavin (MNXM729100; chebi:60531), C12H8N4O2*, charge -1, SMILES [*]N1C2=CC(C)=C(C)C=C2N=C2C(=O)[N-]C(=O)N=C21
- H2O (WATER; mnx:WATER), H2O, charge 0, SMILES [H]O[H]
- a reduced flavin (MNXM728238; chebi:62787), C12H11N4O2*, charge 0, SMILES [*]N1C2=CC(C)=C(C)C=C2NC2=C1NC(=O)NC2=O
- O2 (MNXM735438; chebi:15379), O2, charge 0, SMILES O=O
- lithocholate (MNXM741060; chebi:29744), C24H39O3, charge -1, SMILES C[C@H](CCC(=O)[O-])[C@H]1CC[C@H]2[C@@H]3CC[C@@H]4C[C@H](O)CC[C@]4(C)[C@H]3CC[C@]12C
EC numbers: 1.14.14.57 (taurochenodeoxycholate 6alpha-hydroxylase)

The same reaction in each source database:
- MetaCyc RXN-7977: lithocholate + a reduced [NADPH-hemoprotein reductase] + dioxygen => hyodeoxycholate + an oxidized [NADPH-hemoprotein reductase] + H2O
